MNXR133072: aldehyde dehydrogenase (NAD(+))

Reaction: NADH (MNXM10) + 2 H(+) (MNXM1) + o-toluate (MNXM6362) = 2-methylbenzaldehyde (MNXM6361) + NAD(+) (MNXM8) + H2O (WATER)
Mass and charge balanced.
EC numbers: 1.2.1.3 (aldehyde dehydrogenase (NAD(+)))

The same reaction in each source database:
- SABIO-RK 6948: NAD+ + H2O + o-Methylbenzaldehyde = NADH + H+ + o-Toluate
